Organism: Homo sapiens
Source: DisGeNet, disease

Members (6):
CLEC7A, IL17F, IL17RA, IL17RC, STAT1, TRAF3IP2

Category: Candidiasis, Chronic Mucocutaneous